sotorasib (part 4 of 4)
Homo sapiens, Comparative Toxicogenomics Database, MeSH C000706028

- [sotorasib co-treated with trametinib co-treated with NVP-BKM120] results in decreased expression of RUNX2 mRNA (PMID 36139627)
- [sotorasib co-treated with trametinib co-treated with NVP-BKM120] results in increased expression of RUSC1-AS1 mRNA (PMID 36139627)
- [sotorasib co-treated with trametinib co-treated with NVP-BKM120] results in decreased expression of RXFP4 mRNA (PMID 36139627)
- [sotorasib co-treated with trametinib co-treated with NVP-BKM120] results in decreased expression of RYR1 mRNA (PMID 36139627)
- [sotorasib co-treated with trametinib co-treated with NVP-BKM120] results in increased expression of S100A2 mRNA (PMID 36139627)
- [sotorasib co-treated with trametinib co-treated with NVP-BKM120] results in decreased expression of SALL4 mRNA (PMID 36139627)
- [sotorasib co-treated with trametinib co-treated with NVP-BKM120] results in increased expression of SAMD15 mRNA (PMID 36139627)
- [sotorasib co-treated with trametinib co-treated with NVP-BKM120] results in increased expression of SAMD9L mRNA (PMID 36139627)
- [sotorasib co-treated with trametinib co-treated with NVP-BKM120] results in decreased expression of SAP30-DT mRNA (PMID 36139627)
- [sotorasib co-treated with trametinib co-treated with NVP-BKM120] results in increased expression of SAP30L-AS1 mRNA (PMID 36139627)
- [sotorasib co-treated with trametinib co-treated with NVP-BKM120] results in decreased expression of SAXO5 mRNA (PMID 36139627)
- [sotorasib co-treated with trametinib co-treated with NVP-BKM120] results in decreased expression of SCARF1 mRNA (PMID 36139627)
- [sotorasib co-treated with trametinib co-treated with NVP-BKM120] results in decreased expression of SCAT8 mRNA (PMID 36139627)
- [sotorasib co-treated with trametinib co-treated with NVP-BKM120] results in decreased expression of SCIRT mRNA (PMID 36139627)
- [sotorasib co-treated with trametinib co-treated with NVP-BKM120] results in decreased expression of SCNN1B mRNA (PMID 36139627)
- [sotorasib co-treated with trametinib co-treated with NVP-BKM120] results in decreased expression of SDCBP2 mRNA (PMID 36139627)
- [sotorasib co-treated with trametinib co-treated with NVP-BKM120] results in decreased expression of SEC14L2 mRNA (PMID 36139627)
- [sotorasib co-treated with trametinib co-treated with NVP-BKM120] results in increased expression of SEMA3C mRNA (PMID 36139627)
- [sotorasib co-treated with trametinib co-treated with NVP-BKM120] results in decreased expression of SEMA7A mRNA (PMID 36139627)
- [sotorasib co-treated with trametinib co-treated with NVP-BKM120] results in decreased expression of SERPINA3 mRNA (PMID 36139627)
- [sotorasib co-treated with trametinib co-treated with NVP-BKM120] results in decreased expression of SERPINA5 mRNA (PMID 36139627)
- [sotorasib co-treated with trametinib co-treated with NVP-BKM120] results in decreased expression of SERPINB8 mRNA (PMID 36139627)
- [sotorasib co-treated with trametinib co-treated with NVP-BKM120] results in decreased expression of SERPINE1 mRNA (PMID 36139627)
- [sotorasib co-treated with trametinib co-treated with NVP-BKM120] results in decreased expression of SERPINE2 mRNA (PMID 36139627)
- [sotorasib co-treated with trametinib co-treated with NVP-BKM120] results in increased expression of SERPINI1 mRNA (PMID 36139627)
- [sotorasib co-treated with trametinib co-treated with NVP-BKM120] results in increased expression of SFN mRNA (PMID 36139627)
- [sotorasib co-treated with trametinib co-treated with NVP-BKM120] results in increased expression of SFXN2 mRNA (PMID 36139627)
- [sotorasib co-treated with trametinib co-treated with NVP-BKM120] results in decreased expression of SFXN3 mRNA (PMID 36139627)
- [sotorasib co-treated with trametinib co-treated with NVP-BKM120] results in decreased expression of SH2D5 mRNA (PMID 36139627)
- [sotorasib co-treated with trametinib co-treated with NVP-BKM120] results in decreased expression of SH3D21 mRNA (PMID 36139627)
- [sotorasib co-treated with trametinib co-treated with NVP-BKM120] results in decreased expression of SH3TC2 mRNA (PMID 36139627)
- [sotorasib co-treated with trametinib co-treated with NVP-BKM120] results in decreased expression of SH3TC2-DT mRNA (PMID 36139627)
- [sotorasib co-treated with trametinib co-treated with NVP-BKM120] results in increased expression of SHF mRNA (PMID 36139627)
- [sotorasib co-treated with trametinib co-treated with NVP-BKM120] results in decreased expression of SIGLEC15 mRNA (PMID 36139627)
- [sotorasib co-treated with trametinib co-treated with NVP-BKM120] results in increased expression of SLC10A5 mRNA (PMID 36139627)
- [sotorasib co-treated with trametinib co-treated with NVP-BKM120] results in decreased expression of SLC17A7 mRNA (PMID 36139627)
- [sotorasib co-treated with trametinib co-treated with NVP-BKM120] results in decreased expression of SLC2A3 mRNA (PMID 36139627)
- [sotorasib co-treated with trametinib co-treated with NVP-BKM120] results in increased expression of SLC47A2 mRNA (PMID 36139627)
- [sotorasib co-treated with trametinib co-treated with NVP-BKM120] results in increased expression of SLC4A11 mRNA (PMID 36139627)
- [sotorasib co-treated with trametinib co-treated with NVP-BKM120] results in decreased expression of SLC4A7 mRNA (PMID 36139627)
- [sotorasib co-treated with trametinib co-treated with NVP-BKM120] results in decreased expression of SLC5A1 mRNA (PMID 36139627)
- [sotorasib co-treated with trametinib co-treated with NVP-BKM120] results in increased expression of SLC6A9 mRNA (PMID 36139627)
- [sotorasib co-treated with trametinib co-treated with NVP-BKM120] results in decreased expression of SLC7A11-AS1 mRNA (PMID 36139627)
- [sotorasib co-treated with trametinib co-treated with NVP-BKM120] results in decreased expression of SLC9A3 mRNA (PMID 36139627)
- [sotorasib co-treated with trametinib co-treated with NVP-BKM120] results in increased expression of SLITRK3 mRNA (PMID 36139627)
- [sotorasib co-treated with trametinib co-treated with NVP-BKM120] results in increased expression of SMASR mRNA (PMID 36139627)
- [sotorasib co-treated with trametinib co-treated with NVP-BKM120] results in decreased expression of SMG1P6 mRNA (PMID 36139627)
- [sotorasib co-treated with trametinib co-treated with NVP-BKM120] results in decreased expression of SMIM5 mRNA (PMID 36139627)
- [sotorasib co-treated with trametinib co-treated with NVP-BKM120] results in increased expression of SMOC2 mRNA (PMID 36139627)
- [sotorasib co-treated with trametinib co-treated with NVP-BKM120] results in increased expression of SMPD3 mRNA (PMID 36139627)
- [sotorasib co-treated with trametinib co-treated with NVP-BKM120] results in increased expression of SNAI2 mRNA (PMID 36139627)
- [sotorasib co-treated with trametinib co-treated with NVP-BKM120] results in decreased expression of SNAI3 mRNA (PMID 36139627)
- [sotorasib co-treated with trametinib co-treated with NVP-BKM120] results in decreased expression of SNAP25-AS1 mRNA (PMID 36139627)
- [sotorasib co-treated with trametinib co-treated with NVP-BKM120] results in decreased expression of SOCS2 mRNA (PMID 36139627)
- [sotorasib co-treated with trametinib co-treated with NVP-BKM120] results in decreased expression of SOX9-AS1 mRNA (PMID 36139627)
- [sotorasib co-treated with trametinib co-treated with NVP-BKM120] results in increased expression of SPATA18 mRNA (PMID 36139627)
- [sotorasib co-treated with trametinib co-treated with NVP-BKM120] results in decreased expression of SPATS2L mRNA (PMID 36139627)
- [sotorasib co-treated with trametinib co-treated with NVP-BKM120] results in decreased expression of SPNS3 mRNA (PMID 36139627)
- [sotorasib co-treated with trametinib co-treated with NVP-BKM120] results in decreased expression of SPOCD1 mRNA (PMID 36139627)
- [sotorasib co-treated with trametinib co-treated with NVP-BKM120] results in decreased expression of SPON1 mRNA (PMID 36139627)
- [sotorasib co-treated with trametinib co-treated with NVP-BKM120] results in increased expression of SPSB1 mRNA (PMID 36139627)
- [sotorasib co-treated with trametinib co-treated with NVP-BKM120] results in decreased expression of SPTB mRNA (PMID 36139627)
- [sotorasib co-treated with trametinib co-treated with NVP-BKM120] results in decreased expression of SPTBN4 mRNA (PMID 36139627)
- [sotorasib co-treated with trametinib co-treated with NVP-BKM120] results in decreased expression of SRXN1 mRNA (PMID 36139627)
- [sotorasib co-treated with trametinib co-treated with NVP-BKM120] results in decreased expression of ST3GAL1 mRNA (PMID 36139627)
- [sotorasib co-treated with trametinib co-treated with NVP-BKM120] results in decreased expression of STAMBPL1 mRNA (PMID 36139627)
- [sotorasib co-treated with trametinib co-treated with NVP-BKM120] results in increased expression of STAM-DT mRNA (PMID 36139627)
- [sotorasib co-treated with trametinib co-treated with NVP-BKM120] results in decreased expression of STC1 mRNA (PMID 36139627)
- [sotorasib co-treated with trametinib co-treated with NVP-BKM120] results in decreased expression of STK17A mRNA (PMID 36139627)
- [sotorasib co-treated with trametinib co-treated with NVP-BKM120] results in decreased expression of STN1 mRNA (PMID 36139627)
- [sotorasib co-treated with trametinib co-treated with NVP-BKM120] results in decreased expression of STOM mRNA (PMID 36139627)
- [sotorasib co-treated with trametinib co-treated with NVP-BKM120] results in increased expression of SULF2 mRNA (PMID 36139627)
- [sotorasib co-treated with trametinib co-treated with NVP-BKM120] results in decreased expression of SULT2B1 mRNA (PMID 36139627)
- [sotorasib co-treated with trametinib co-treated with NVP-BKM120] results in decreased expression of SYCP2 mRNA (PMID 36139627)
- [sotorasib co-treated with trametinib co-treated with NVP-BKM120] results in increased expression of SYNC mRNA (PMID 36139627)
- [sotorasib co-treated with trametinib co-treated with NVP-BKM120] results in decreased expression of SYNE3 mRNA (PMID 36139627)
- [sotorasib co-treated with trametinib co-treated with NVP-BKM120] results in decreased expression of SYT12 mRNA (PMID 36139627)
- [sotorasib co-treated with trametinib co-treated with NVP-BKM120] results in decreased expression of SYT5 mRNA (PMID 36139627)
- [sotorasib co-treated with trametinib co-treated with NVP-BKM120] results in decreased expression of SYTL2 mRNA (PMID 36139627)
- [sotorasib co-treated with trametinib co-treated with NVP-BKM120] results in increased expression of TAC3 mRNA (PMID 36139627)
- [sotorasib co-treated with trametinib co-treated with NVP-BKM120] results in increased expression of TAFA2 mRNA (PMID 36139627)
- [sotorasib co-treated with trametinib co-treated with NVP-BKM120] results in increased expression of TAPBPL mRNA (PMID 36139627)
- [sotorasib co-treated with trametinib co-treated with NVP-BKM120] results in increased expression of TAPT1-AS1 mRNA (PMID 36139627)
- [sotorasib co-treated with trametinib co-treated with NVP-BKM120] results in decreased expression of TBX4 mRNA (PMID 36139627)
- [sotorasib co-treated with trametinib co-treated with NVP-BKM120] results in decreased expression of TCAF2 mRNA (PMID 36139627)
- [sotorasib co-treated with trametinib co-treated with NVP-BKM120] results in increased expression of TCHH mRNA (PMID 36139627)
- [sotorasib co-treated with trametinib co-treated with NVP-BKM120] results in decreased expression of TCN1 mRNA (PMID 36139627)
- [sotorasib co-treated with trametinib co-treated with NVP-BKM120] results in increased expression of TEX9 mRNA (PMID 36139627)
- [sotorasib co-treated with trametinib co-treated with NVP-BKM120] results in decreased expression of TFPI2 mRNA (PMID 36139627)
- [sotorasib co-treated with trametinib co-treated with NVP-BKM120] results in decreased expression of TFR2 mRNA (PMID 36139627)
- [sotorasib co-treated with trametinib co-treated with NVP-BKM120] results in decreased expression of TJP3 mRNA (PMID 36139627)
- [sotorasib co-treated with trametinib co-treated with NVP-BKM120] results in increased expression of TLCD1 mRNA (PMID 36139627)
- [sotorasib co-treated with trametinib co-treated with NVP-BKM120] results in decreased expression of TLE6 mRNA (PMID 36139627)
- [sotorasib co-treated with trametinib co-treated with NVP-BKM120] results in decreased expression of TLR1 mRNA (PMID 36139627)
- [sotorasib co-treated with trametinib co-treated with NVP-BKM120] results in increased expression of TLR3 mRNA (PMID 36139627)
- [sotorasib co-treated with trametinib co-treated with NVP-BKM120] results in decreased expression of TLR6 mRNA (PMID 36139627)
- [sotorasib co-treated with trametinib co-treated with NVP-BKM120] results in decreased expression of TM4SF19 mRNA (PMID 36139627)
- [sotorasib co-treated with trametinib co-treated with NVP-BKM120] results in decreased expression of TMC8 mRNA (PMID 36139627)
- [sotorasib co-treated with trametinib co-treated with NVP-BKM120] results in increased expression of TMEM117 mRNA (PMID 36139627)
- [sotorasib co-treated with trametinib co-treated with NVP-BKM120] results in decreased expression of TMEM144 mRNA (PMID 36139627)
- [sotorasib co-treated with trametinib co-treated with NVP-BKM120] results in decreased expression of TMEM156 mRNA (PMID 36139627)
- [sotorasib co-treated with trametinib co-treated with NVP-BKM120] results in decreased expression of TMEM158 mRNA (PMID 36139627)
- [sotorasib co-treated with trametinib co-treated with NVP-BKM120] results in decreased expression of TMEM236 mRNA (PMID 36139627)
- [sotorasib co-treated with trametinib co-treated with NVP-BKM120] results in decreased expression of TMEM25 mRNA (PMID 36139627)
- [sotorasib co-treated with trametinib co-treated with NVP-BKM120] results in increased expression of TMEM255B mRNA (PMID 36139627)
- [sotorasib co-treated with trametinib co-treated with NVP-BKM120] results in decreased expression of TMEM269 mRNA (PMID 36139627)
- [sotorasib co-treated with trametinib co-treated with NVP-BKM120] results in increased expression of TMEM270 mRNA (PMID 36139627)
- [sotorasib co-treated with trametinib co-treated with NVP-BKM120] results in decreased expression of TMEM45A mRNA (PMID 36139627)
- [sotorasib co-treated with trametinib co-treated with NVP-BKM120] results in decreased expression of TMEM92 mRNA (PMID 36139627)
- [sotorasib co-treated with trametinib co-treated with NVP-BKM120] results in increased expression of TMPOP2 mRNA (PMID 36139627)
- [sotorasib co-treated with trametinib co-treated with NVP-BKM120] results in decreased expression of TNFRSF10D mRNA (PMID 36139627)
- [sotorasib co-treated with trametinib co-treated with NVP-BKM120] results in increased expression of TNFSF15 mRNA (PMID 36139627)
- [sotorasib co-treated with trametinib co-treated with NVP-BKM120] results in decreased expression of TNXB mRNA (PMID 36139627)
- [sotorasib co-treated with trametinib co-treated with NVP-BKM120] results in increased expression of TP53I3 mRNA (PMID 36139627)
- [sotorasib co-treated with trametinib co-treated with NVP-BKM120] results in increased expression of TPH1 mRNA (PMID 36139627)
- [sotorasib co-treated with trametinib co-treated with NVP-BKM120] results in decreased expression of TPSP2 mRNA (PMID 36139627)
- [sotorasib co-treated with trametinib co-treated with NVP-BKM120] results in increased expression of TRANK1 mRNA (PMID 36139627)
- [sotorasib co-treated with trametinib co-treated with NVP-BKM120] results in decreased expression of TRIB1 mRNA (PMID 36139627)
- [sotorasib co-treated with trametinib co-treated with NVP-BKM120] results in decreased expression of TRIB2 mRNA (PMID 36139627)
- [sotorasib co-treated with trametinib co-treated with NVP-BKM120] results in increased expression of TRIM22 mRNA (PMID 36139627)
- [sotorasib co-treated with trametinib co-treated with NVP-BKM120] results in increased expression of TRIM29 mRNA (PMID 36139627)
- [sotorasib co-treated with trametinib co-treated with NVP-BKM120] results in decreased expression of TRIM63 mRNA (PMID 36139627)
- [sotorasib co-treated with trametinib co-treated with NVP-BKM120] results in decreased expression of TRIM9 mRNA (PMID 36139627)
- [sotorasib co-treated with trametinib co-treated with NVP-BKM120] results in increased expression of TRMT9B mRNA (PMID 36139627)
- [sotorasib co-treated with trametinib co-treated with NVP-BKM120] results in decreased expression of TRPV2 mRNA (PMID 36139627)
- [sotorasib co-treated with trametinib co-treated with NVP-BKM120] results in decreased expression of TSC22D3 mRNA (PMID 36139627)
- [sotorasib co-treated with trametinib co-treated with NVP-BKM120] results in increased expression of TSNAXIP1 mRNA (PMID 36139627)
- [sotorasib co-treated with trametinib co-treated with NVP-BKM120] results in decreased expression of TTC39A mRNA (PMID 36139627)
- [sotorasib co-treated with trametinib co-treated with NVP-BKM120] results in increased expression of TTPA mRNA (PMID 36139627)
- [sotorasib co-treated with trametinib co-treated with NVP-BKM120] results in increased expression of TUBA1A mRNA (PMID 36139627)
- [sotorasib co-treated with trametinib co-treated with NVP-BKM120] results in decreased expression of TXK mRNA (PMID 36139627)
- [sotorasib co-treated with trametinib co-treated with NVP-BKM120] results in decreased expression of UAP1L1 mRNA (PMID 36139627)
- [sotorasib co-treated with trametinib co-treated with NVP-BKM120] results in increased expression of UBA7 mRNA (PMID 36139627)
- [sotorasib co-treated with trametinib co-treated with NVP-BKM120] results in increased expression of UFSP1 mRNA (PMID 36139627)
- [sotorasib co-treated with trametinib co-treated with NVP-BKM120] results in decreased expression of UHRF2 mRNA (PMID 36139627)
- [sotorasib co-treated with trametinib co-treated with NVP-BKM120] results in decreased expression of UPK1A mRNA (PMID 36139627)
- [sotorasib co-treated with trametinib co-treated with NVP-BKM120] results in decreased expression of UPK1A-AS1 mRNA (PMID 36139627)
- [sotorasib co-treated with trametinib co-treated with NVP-BKM120] results in increased expression of UPK3B mRNA (PMID 36139627)
- [sotorasib co-treated with trametinib co-treated with NVP-BKM120] results in decreased expression of USH1G mRNA (PMID 36139627)
- [sotorasib co-treated with trametinib co-treated with NVP-BKM120] results in increased expression of USP3-AS1 mRNA (PMID 36139627)
- [sotorasib co-treated with trametinib co-treated with NVP-BKM120] results in increased expression of USP46-DT mRNA (PMID 36139627)
- [sotorasib co-treated with trametinib co-treated with NVP-BKM120] results in decreased expression of VDR mRNA (PMID 36139627)
- [sotorasib co-treated with trametinib co-treated with NVP-BKM120] results in decreased expression of VEPH1 mRNA (PMID 36139627)
- [sotorasib co-treated with trametinib co-treated with NVP-BKM120] results in decreased expression of VGF mRNA (PMID 36139627)
- [sotorasib co-treated with trametinib co-treated with NVP-BKM120] results in increased expression of VN1R51P mRNA (PMID 36139627)
- [sotorasib co-treated with trametinib co-treated with NVP-BKM120] results in increased expression of VTN mRNA (PMID 36139627)
- [sotorasib co-treated with trametinib co-treated with NVP-BKM120] results in decreased expression of VTRNA1-3 mRNA (PMID 36139627)
- [sotorasib co-treated with trametinib co-treated with NVP-BKM120] results in decreased expression of WASF3 mRNA (PMID 36139627)
- [sotorasib co-treated with trametinib co-treated with NVP-BKM120] results in decreased expression of WFDC10B mRNA (PMID 36139627)
- [sotorasib co-treated with trametinib co-treated with NVP-BKM120] results in increased expression of WFDC21P mRNA (PMID 36139627)
- [sotorasib co-treated with trametinib co-treated with NVP-BKM120] results in decreased expression of WNT10B mRNA (PMID 36139627)
- [sotorasib co-treated with trametinib co-treated with NVP-BKM120] results in decreased expression of WNT11 mRNA (PMID 36139627)
- [sotorasib co-treated with trametinib co-treated with NVP-BKM120] results in decreased expression of WNT2B mRNA (PMID 36139627)
- [sotorasib co-treated with trametinib co-treated with NVP-BKM120] results in increased expression of WNT4 mRNA (PMID 36139627)
- [sotorasib co-treated with trametinib co-treated with NVP-BKM120] results in increased expression of WNT7B mRNA (PMID 36139627)
- [sotorasib co-treated with trametinib co-treated with NVP-BKM120] results in decreased expression of WNT8B mRNA (PMID 36139627)
- [sotorasib co-treated with trametinib co-treated with NVP-BKM120] results in increased expression of XAF1 mRNA (PMID 36139627)
- [sotorasib co-treated with trametinib co-treated with NVP-BKM120] results in increased expression of ZACN mRNA (PMID 36139627)
- [sotorasib co-treated with trametinib co-treated with NVP-BKM120] results in increased expression of ZBED3-AS1 mRNA (PMID 36139627)
- [sotorasib co-treated with trametinib co-treated with NVP-BKM120] results in decreased expression of ZC3H6 mRNA (PMID 36139627)
- [sotorasib co-treated with trametinib co-treated with NVP-BKM120] results in increased expression of ZDHHC8BP mRNA (PMID 36139627)
- [sotorasib co-treated with trametinib co-treated with NVP-BKM120] results in decreased expression of ZNF165 mRNA (PMID 36139627)
- [sotorasib co-treated with trametinib co-treated with NVP-BKM120] results in increased expression of ZNF236-DT mRNA (PMID 36139627)
- [sotorasib co-treated with trametinib co-treated with NVP-BKM120] results in decreased expression of ZNF491 mRNA (PMID 36139627)
- [sotorasib co-treated with trametinib co-treated with NVP-BKM120] results in decreased expression of ZNF556 mRNA (PMID 36139627)
- [sotorasib co-treated with trametinib co-treated with NVP-BKM120] results in increased expression of ZNF596 mRNA (PMID 36139627)
- [sotorasib co-treated with trametinib co-treated with NVP-BKM120] results in decreased expression of ZNF608 mRNA (PMID 36139627)
- [sotorasib co-treated with trametinib co-treated with NVP-BKM120] results in decreased expression of ZNF876P mRNA (PMID 36139627)
- [sotorasib co-treated with trametinib co-treated with NVP-BKM120] results in decreased expression of ZNF93 mRNA (PMID 36139627)
- [sotorasib co-treated with trametinib co-treated with NVP-BKM120] results in increased expression of ZSCAN31 mRNA (PMID 36139627)
- [sotorasib co-treated with trametinib co-treated with NVP-BKM120] results in increased expression of ZWINT mRNA (PMID 36139627)

Effects on cell and tissue processes:
- [sotorasib results in decreased phosphorylation of RPS6 protein] which results in increased apoptotic process, in Lung, Cell Line, Tumor (PMID 31666701)
- [sotorasib results in decreased phosphorylation of RPS6 protein] which results in increased apoptotic process, in Pancreas, Cell Line, Tumor (PMID 31666701)
- [sotorasib results in increased cleavage of CASP3 protein] which results in increased apoptotic process, in Lung, Cell Line, Tumor (PMID 31666701)
- [sotorasib results in increased cleavage of CASP3 protein] which results in increased apoptotic process, in Pancreas, Cell Line, Tumor (PMID 31666701)
- [sotorasib co-treated with trametinib co-treated with NVP-BKM120] results in decreased cellular metabolic process, in Pancreas, Cell Line, Tumor (PMID 36139627)
- [sotorasib co-treated with trametinib] results in decreased cellular metabolic process, in Pancreas, Cell Line, Tumor (PMID 36139627)
- sotorasib results in decreased cellular metabolic process, in Pancreas, Cell Line, Tumor (PMID 31666701, 36139627)
- sotorasib results in decreased cellular metabolic process, in Lung, Cell Line, Tumor (PMID 31666701)
- sotorasib results in decreased cellular metabolic process, in Colon, Cell Line, Tumor (PMID 31666701)
- sotorasib results in decreased cellular metabolic process, in Urinary Bladder, Cell Line, Tumor (PMID 31666701)
